A tailoring enzyme of natural product biosynthesis.

Organism: Lechevalieria aerocolonigenes
Cluster: rebeccamycin (MIBiG BGC0000821)
Entry pending

Reaction 1: halogenation. Chlorinates the rebeccamycin intermediate.
  NC(Cc1c[nH]c2ccccc12)C(=O)O => NC(Cc1c[nH]c2c(Cl)cccc12)C(=O)O [intermediate]
  reaction SMARTS: [#7:1]-[#6:2](-[#6:13](-[#8:15])=[#8:14])-[#6:3]-[#6:4]1:[#6:12]2:[#6:7](:[#6:8]:[#6:9]:[#6:10]:[#6:11]:2):[nH:6]:[#6:5]:1>>[#7:1]-[#6:2](-[#6:13](-[#8:15])=[#8:14])-[#6:3]-[#6:4]1:[#6:12]2:[#6:7](:[#6:8](:[#6:9]:[#6:10]:[#6:11]:2)-[Cl]):[nH:6]:[#6:5]:1
  Rhea 26494, EC 1.14.19.9
  evidence: Heterologous expression; doi:10.1073/pnas.0500755102

References: doi:10.1016/s1074-5521(02)00126-6

The enzyme is RebH, Tryptophan halogenase (MITE MITE0000069; uniprot Q8KHZ8, genpept BAC10682.1).